SLC2A9: innate immunity interactions
Curated in InnateDB. Organism: Homo sapiens.

HNF4A interacts with SLC2A9 (physical association; SLC2A9 dna). chromatin immunoprecipitation assay, kidney, PMID 25209865